Curated chemical-gene interactions, Comparative Toxicogenomics Database
Organism: Mus musculus

Effects on cell and tissue processes:
- [cariprazine results in decreased cholesterol biosynthetic process] which results in increased abundance of the compound, in Cerebral Cortex (PMID 29698737)

Compound: cholesta-5,8-dien-3 beta-ol (MeSH C026359)
